CDP-glucose (cpd00390) in ModelSEED biochemistry

formula C15H23N3O16P2, charge -2, mass 563.0; SMILES Nc1ccn([C@@H]2O[C@H](COP(=O)([O-])OP(=O)([O-])O[C@H]3O[C@H](CO)[C@@H](O)[C@H](O)[C@H]3O)[C@@H](O)[C@H]2O)c(=O)n1; InChIKey CGPHZDRCVSLMCF-JZMIEXBBSA-L

Synonyms: CDP-D-Glucose; CDP-D-glucose; CDP-alpha-D-glucose; CDP-glc; CDPglucose

KEGG C00501; MetaCyc CDP-D-GLUCOSE; ChEBI 137927; BiGG cdpglc

Formed in:
- CTP + H+ + Glucose-1-phosphate <=> PPi + CDP-glucose (rxn00702, EC 2.7.7.33)
- CDP-N-methyl-L-glucosamine => CDP-glucose (rxn25592)
Consumed in:
- CDP-glucose => H2O + CDP-4-dehydro-6-deoxy-D-glucose (rxn01750, EC 4.2.1.45)
- CDP-glucose + beta-D-Fructose <=> H+ + Sucrose + CDP (rxn37265, EC 2.4.1.13)
- CDP-glucose + beta-D-fructopyranose <=> H+ + Sucrose + CDP (rxn37268, EC 2.4.1.13)
- D-glucose-6-phosphate + CDP-glucose <=> H+ + CDP + Trehalose 6-phosphate (rxn53588)
- CDP-glucose + Escherichia coli serotype O:157 O antigen <=> H+ + CDP + Salmonella enterica serotype O:30 O antigen (Urbana) (rxn58955)